Proposed reaction scheme for AsMTs
A disulfide-bond cascade mechanism for arsenic(III) S-adenosylmethionine methyltransferase. Kavitha Marapakala, et al. Acta Crystallogr D Biol Crystallogr. 2015 Mar 1;71(Pt 3):505-515. PMC4356363, F7

Proposed reaction scheme for AsMTs. The proposed reaction pathway is a general one for AsMTs, but the numbering of the cysteine residues follows the sequence of CmArsM. (1) In the first round of methylation AsMT binds arsenic(III) in a series of three thiol-transfer reactions. (2) The methyl group of SAM is attacked by the arsenic lone pair. (3) A positively charged pentavalent MAs(V) intermediate is formed and (4) reduced to an enzyme-bound MAs(III) intermediate by Cys44, with the formation of a Cys44–Cys72 disulfide. (5) The disulfide is reduced by Trx, regenerating the enzyme for the second round of methylation. (6) MAs(III), which is tightly bound to Cys174–Cys224, is methylated, producing an enzyme-bound positively charged pentavalent DMAs(V) intermediate (7) which is reduced to DMAs(III) by Cys72 with the formation of a Cys72–Cys174 disulfide. (8) DMAs(III), which is weakly bound to the single Cys224, dissociates from the enzyme and is oxidized nonenzymatically to DMAs(V). Finally, the Cys72–Cys174 disulfide is reduced by Trx, allowing the cycle to begin over.
